Relations between molecules in a Homo sapiens pathway from PathBank.
These relations were computed from reaction records, so a cited paper may support only one of the underlying steps.

- ALDOA catalyses a step that precedes the step catalysed by ALDOB [PMID 2469152, 2649152]; FBP1 [PMID 2649152, 8387495]; GAPDH [PMID 183598, 2649152, 2793178, 3170585, 3355497, 6696436 and 5 more]; TPI1 [PMID 999838, 2649152, 3355497, 6434534, 6696436, 7717389 and 2 more].
- ALDOB catalyses a step that precedes the step catalysed by ALDOA [PMID 2649152]; FBP1 [PMID 2469152, 8387495]; GAPDH [PMID 183598, 2469152, 2793178, 3170585, 3355497, 6696436 and 7 more]; TPI1 [PMID 999838, 2469152, 2649152, 3355497, 6434534, 6696436 and 3 more].
- BPGM catalyses a step that precedes the step catalysed by GAPDH [PMID 10714828, 15949708, 17052986]; PANK1, PGAM2; PGAM1 [PMID 254224, 15949708, 17052986, 28245076, 28245077]; PGK1 [PMID 254224, 15949708, 17052986, 18463139, 21045285, 28245076 and 1 more].
- ENO1 catalyses a step that precedes the step catalysed by PCK1; PGAM2 [PMID 1369209, 2543188].
- FBP1 catalyses a step that precedes the step catalysed by GPI [PMID 819039, 7989588, 8387495, 9382095, 9678974, 11371164 and 1 more].
- G6PC1 catalyses a step that precedes the step catalysed by GPI, HK2, PGM1, SLC37A4.
- GALM catalyses a step that precedes the step catalysed by HK2.
- GAPDH catalyses a step that precedes the step catalysed by ALDOA [PMID 2649152, 3170585]; ALDOB [PMID 2469152, 3170585, 6765112, 10714828, 12626877]; BPGM [PMID 183598, 2793178, 3170585, 4555506, 5687724, 7144574 and 6 more]; LDHA; TPI1 [PMID 999838, 3170585].
- GPI catalyses a step that precedes the step catalysed by G6PC1; PGM1 [PMID 2241164, 4829444, 7902568, 7989588, 8530082, 11371164 and 4 more]; SLC37A4 [PMID 7989588, 9428641, 9758626, 11371164, 13538944, 18337460 and 2 more].
- HK2 catalyses a step that precedes the step catalysed by G6PC1; GPI [PMID 2241164, 8530082, 19064002]; PGM1 [PMID 1871135, 2177945, 2533352, 4829444, 7150652, 7902568 and 10 more]; SLC37A4 [PMID 1871135, 7150652, 8325892, 8786021, 9428641, 9493266 and 8 more].
- LDHA catalyses a step that precedes the step catalysed by GAPDH, MDH2, MPC1; PC [PMID 6548474, 9927705, 15987839].
- MDH2 catalyses a step that precedes the step catalysed by LDHA; PCK1 [PMID 2981716, 13438893, 20167786]; SLC25A11 [PMID 9933076, 14598172, 15565635].
- MPC1 catalyses a step that precedes the step catalysed by PC [PMID 4822737, 4826475, 9585002, 9597748, 10229653, 11945601 and 14 more].
- PANK1 catalyses a step that precedes the step catalysed by BPGM, GAPDH.
- PC catalyses a step that precedes the step catalysed by MDH2 [PMID 6548474, 9933076, 15565635]; PCK1.
- PCK1 catalyses a step that precedes the step catalysed by ENO1 [PMID 1369209, 2981716, 13438893]; MDH2.
- PGAM1 catalyses a step that precedes the step catalysed by BPGM [PMID 254224, 15949708, 17052986, 28245076, 28245077]; PANK1, PGAM2; PGK1 [PMID 254224, 2543188, 15949708, 17052986, 18463139, 28245076 and 1 more].
- PGAM2 catalyses a step that precedes the step catalysed by BPGM, PANK1, PGAM1; ENO1 [PMID 1369209, 2462567, 2543188, 2846554, 3208766, 3529090 and 6 more]; PGK1 [PMID 2543188, 18463139].
- PGK1 catalyses a step that precedes the step catalysed by BPGM [PMID 254224, 8440681, 15949708, 17052986, 18463139, 21045285 and 2 more]; GAPDH [PMID 3170585, 10714828, 18463139].
- PGM1 catalyses a step that precedes the step catalysed by G6PC1 [PMID 2533352, 8211187]; GPI [PMID 2241164, 4829444, 8530082, 19064002]; SLC37A4.
- TPI1 catalyses a step that precedes the step catalysed by ALDOA [PMID 999838, 2649152]; ALDOB [PMID 999838, 2469152]; GAPDH [PMID 999838, 3170585].
- Glyceric acid 1,3-biphosphate is consumed under control of BPGM, GAPDH.
- water is consumed under control of FBP1.
- hydron is consumed under control of LDHA, MDH2.
- ATP is consumed under control of PC.
- Each of NAD(+), NADH is consumed under control of GAPDH, LDHA, MDH2.
- beta-D-glucose is consumed under control of GALM, HK2.
- Each of keto-D-fructose 6-phosphate, beta-D-glucose 6-phosphate is consumed under control of GPI.
- Each of GTP, carbon dioxide, GDP is consumed under control of PCK1.
- D-glucopyranose 1-phosphate is consumed under control of G6PC1, PGM1.
- dihydroxyacetone phosphate is consumed under control of ALDOA, ALDOB, TPI1.
- keto-D-fructose 1,6-bisphosphate is consumed under control of ALDOA, FBP1; ALDOB [PMID 6765112, 12626877].
- 3-phosphoglyceric acid is consumed under control of BPGM, PANK1, PGAM1, PGAM2, PGK1.
- glyceraldehyde 3-phosphate is consumed under control of ALDOA, ALDOB, GAPDH, TPI1.
- hydrogencarbonate is consumed under control of PC [PMID 4826475, 6548474, 9585002, 9597748, 10229653, 12437512 and 4 more].
- 2,3-bisphospho-D-glyceric acid is consumed under control of BPGM, PGAM1.
- 2-phospho-D-glyceric acid is consumed under control of ENO1, PGAM2.
- alpha-D-glucose is consumed under control of GALM [PMID 12753898]; HK2 [PMID 1871135, 7150652, 8325892, 8786021, 9493266, 11780755 and 3 more].
- phosphoric acid is consumed under control of GAPDH.
- oxaloacetic acid is consumed under control of MDH2, PCK1.
- pyruvic acid is consumed under control of LDHA, PC.
- D-glucopyranose is consumed under control of G6PC1 [PMID 8384451, 11946414].
- D-glucopyranose 6-phosphate is consumed under control of G6PC1 [PMID 8211187]; GPI; PGM1 [PMID 2533352].
- (S)-lactic acid is consumed under control of LDHA.
- phosphoenolpyruvic acid is consumed under control of ENO1, PCK1.
- malic acid is consumed under control of MDH2.
- Glyceric acid 1,3-biphosphate is used to produce 2,3-bisphospho-D-glyceric acid, NAD(+), glyceraldehyde 3-phosphate, phosphoric acid.
- water is used to produce keto-D-fructose 6-phosphate, phosphate(3-).
- hydron is used to produce (S)-lactic acid, NAD(+), malic acid.
- Each of ATP, hydrogencarbonate is used to produce ADP, oxaloacetic acid, phosphate(3-).
- NAD(+) is used to produce Glyceric acid 1,3-biphosphate, NADH, hydron, oxaloacetic acid, pyruvic acid.
- beta-D-glucose is used to produce alpha-D-glucose, beta-D-glucose 6-phosphate.
- keto-D-fructose 6-phosphate is used to produce D-glucopyranose 6-phosphate, beta-D-glucose 6-phosphate.
- GTP is used to produce carbon dioxide, phosphoenolpyruvic acid; GDP [PMID 8774883, 11604548, 15780592, 17097148, 17604717, 18466115 and 2 more].
- D-glucopyranose 1-phosphate is used to produce D-glucopyranose, D-glucopyranose 6-phosphate.
- dihydroxyacetone phosphate is used to produce glyceraldehyde 3-phosphate, keto-D-fructose 1,6-bisphosphate.
- carbon dioxide is used to produce GTP, oxaloacetic acid.
- keto-D-fructose 1,6-bisphosphate is used to produce dihydroxyacetone phosphate, glyceraldehyde 3-phosphate, keto-D-fructose 6-phosphate, phosphate(3-).
- NADH is used to produce (S)-lactic acid, NAD(+), glyceraldehyde 3-phosphate, malic acid, phosphoric acid.
- 3-phosphoglyceric acid is used to produce 2,3-bisphospho-D-glyceric acid, 2-phospho-D-glyceric acid, Glyceric acid 1,3-biphosphate.
- glyceraldehyde 3-phosphate is used to produce Glyceric acid 1,3-biphosphate, NADH, dihydroxyacetone phosphate, keto-D-fructose 1,6-bisphosphate.
- GDP is used to produce GTP [PMID 9853756, 11752597, 17084085]; oxaloacetic acid.
- beta-D-glucose 6-phosphate is used to produce keto-D-fructose 6-phosphate.
- 2,3-bisphospho-D-glyceric acid is used to produce 3-phosphoglyceric acid, Glyceric acid 1,3-biphosphate.
- 2-phospho-D-glyceric acid is used to produce 3-phosphoglyceric acid, phosphoenolpyruvic acid.
- alpha-D-glucose is used to produce D-glucopyranose 6-phosphate, beta-D-glucose.
- phosphoric acid is used to produce Glyceric acid 1,3-biphosphate, NADH.
- oxaloacetic acid is used to produce GDP, NAD(+), carbon dioxide, malic acid, phosphoenolpyruvic acid.
- pyruvic acid is used to produce (S)-lactic acid, ADP, NAD(+), oxaloacetic acid, phosphate(3-).
- D-glucopyranose is used to produce D-glucopyranose 6-phosphate.
- D-glucopyranose 6-phosphate is used to produce D-glucopyranose, D-glucopyranose 1-phosphate, keto-D-fructose 6-phosphate.
- (S)-lactic acid is used to produce NADH, hydron, pyruvic acid.
- phosphoenolpyruvic acid is used to produce 2-phospho-D-glyceric acid, GTP, oxaloacetic acid.
- malic acid is used to produce NADH, hydron, oxaloacetic acid.
- ALDOA controls production of dihydroxyacetone phosphate, glyceraldehyde 3-phosphate, keto-D-fructose 1,6-bisphosphate.
- ALDOB controls production of dihydroxyacetone phosphate, glyceraldehyde 3-phosphate; keto-D-fructose 1,6-bisphosphate [PMID 6765112, 12626877].
- BPGM controls production of 2,3-bisphospho-D-glyceric acid, 3-phosphoglyceric acid, Glyceric acid 1,3-biphosphate.
- ENO1 controls production of 2-phospho-D-glyceric acid, phosphoenolpyruvic acid.
- FBP1 controls production of keto-D-fructose 6-phosphate, phosphate(3-).
- G6PC1 controls production of D-glucopyranose [PMID 8211187, 8407995, 9497333, 10078553, 11297555, 12370122 and 3 more]; D-glucopyranose 6-phosphate.
- GALM controls production of beta-D-glucose [PMID 12753898]; alpha-D-glucose.
- GAPDH controls production of Glyceric acid 1,3-biphosphate, NAD(+), NADH, glyceraldehyde 3-phosphate, phosphoric acid.
- GPI controls production of D-glucopyranose 6-phosphate, beta-D-glucose 6-phosphate, keto-D-fructose 6-phosphate.
- HK2 controls production of beta-D-glucose 6-phosphate; D-glucopyranose 6-phosphate [PMID 2177945, 21177945].
- LDHA controls production of (S)-lactic acid, NAD(+), NADH, hydron, pyruvic acid.
- MDH2 controls production of NAD(+), NADH, hydron, malic acid, oxaloacetic acid.
- Each of PANK1, PGK1 controls production of Glyceric acid 1,3-biphosphate.
- PC controls production of ADP, oxaloacetic acid, phosphate(3-).
- PCK1 controls production of GDP, GTP, carbon dioxide, oxaloacetic acid, phosphoenolpyruvic acid.
- PGAM1 controls production of 2,3-bisphospho-D-glyceric acid, 3-phosphoglyceric acid.
- PGAM2 controls production of 2-phospho-D-glyceric acid, 3-phosphoglyceric acid.
- PGM1 controls production of D-glucopyranose 1-phosphate; D-glucopyranose 6-phosphate [PMID 2533352].
- TPI1 controls production of dihydroxyacetone phosphate, glyceraldehyde 3-phosphate.
- Glyceric acid 1,3-biphosphate reacts with NADH.
- water reacts with keto-D-fructose 1,6-bisphosphate.
- hydron reacts with NADH, oxaloacetic acid, pyruvic acid.
- ATP reacts with hydrogencarbonate, pyruvic acid.
- NAD(+) reacts with (S)-lactic acid, glyceraldehyde 3-phosphate, malic acid, phosphoric acid.
- GTP reacts with oxaloacetic acid.
- dihydroxyacetone phosphate reacts with glyceraldehyde 3-phosphate.
- carbon dioxide reacts with GDP, phosphoenolpyruvic acid.
- NADH reacts with oxaloacetic acid, pyruvic acid.
- 3-phosphoglyceric acid reacts with phosphate(3-).
- glyceraldehyde 3-phosphate reacts with phosphoric acid.
- hydrogencarbonate reacts with pyruvic acid.
- GDP reacts with phosphoenolpyruvic acid.
- phosphate(3-) reacts with D-glucopyranose.
- MPC1 controls transport of the chemical pyruvic acid.
- SLC25A11 controls transport of the chemical 2-oxoglutaric acid, malic acid.
- SLC37A4 controls transport of the chemical D-glucopyranose 6-phosphate.

Genes (23): ALDOA, ALDOB, BPGM, ENO1, FBP1, G6PC1, GALM, GAPDH, GPI, HK2, LDHA, MDH2, MPC1, PANK1, PC, PCK1, PGAM1, PGAM2, PGK1, PGM1, SLC25A11, SLC37A4, TPI1
Small molecules (32): (S)-lactic acid; 2,3-bisphospho-D-glyceric acid; 2-oxoglutaric acid; 2-phospho-D-glyceric acid; 3-phosphoglyceric acid; ADP; ATP; D-glucopyranose; D-glucopyranose 1-phosphate; D-glucopyranose 6-phosphate; GDP; GTP; Glyceric acid 1,3-biphosphate; NAD(+); NADH; alpha-D-glucose; beta-D-glucose; beta-D-glucose 6-phosphate; carbon dioxide; dihydroxyacetone phosphate; glyceraldehyde 3-phosphate; hydrogencarbonate; hydron; keto-D-fructose 1,6-bisphosphate; keto-D-fructose 6-phosphate; malic acid; oxaloacetic acid; phosphate(3-); phosphoenolpyruvic acid; phosphoric acid; pyruvic acid; water

Pathway: Glycogenosis, Type IC